Dactinomycin
Bos taurus, Comparative Toxicogenomics Database, MeSH D003609

Interactions in context:
- ABCC1 protein results in decreased susceptibility to Dactinomycin (PMID 12067707)
- Dactinomycin inhibits the reaction [ALB protein results in increased expression of DUSP1 mRNA] (PMID 23994741)
- Dactinomycin inhibits the reaction [3-O-caffeoyl-1-methylquinic acid results in increased expression of FTH1 mRNA] (PMID 14732289)
- Dactinomycin inhibits the reaction [2,3-dimethoxy-1,4-naphthoquinone results in increased expression of GCLC mRNA] (PMID 7943345)
- Dactinomycin inhibits the reaction [3,3',4,5'-tetrahydroxystilbene results in increased expression of HMOX1 protein] (PMID 16243536)
- Dactinomycin inhibits the reaction [3-O-caffeoyl-1-methylquinic acid results in increased expression of HMOX1 mRNA] (PMID 14732289)
- Dactinomycin inhibits the reaction [[3-O-caffeoyl-1-methylquinic acid results in increased expression of HMOX1 mRNA] which results in decreased susceptibility to tert-Butylhydroperoxide] (PMID 14732289)
- Dactinomycin inhibits the reaction [Acrolein results in increased expression of HMOX1 protein] (PMID 16480751)
- Dactinomycin inhibits the reaction [Clozapine results in increased activity of SLC6A2 protein] (PMID 11359867)
